Possible Homo sapiens genes, matched automatically to the figure's text: CD4, ELL, SET, AN, TOE1, INS

Caption: Depiction of tumor immune microenvironment on account of risk signature. (A) ssGSEA results of different cell death modes in TCGA Array dataset. (B) Correlation analysis of risk score and different cell death modes. (C) ESTIMATE score to predict tumor purity and the presence of infiltrating stromal cells/immune cells in tumor tissues based on the TCGA Array dataset. (D) Heatmap illustrated immune infiltration by performing the R package which integrates TIMER, MCP-counter, EPIC, xCell, quanTIseq, and CIBERSORT in the TCGA Array dataset. (E-J) Box plots displayed immune infiltration differences between high and low risk group by applying TIMER (E), MCP-counter (F), EPIC (G), xCell (H), quanTIseq (I), and CIBERSORT (J). NS, non-significant. *P < 0.05, **P < 0.01, ***P < 0.001, ****P < 0.0001.
Paper: Immunogenic cell death related risk model to delineate ferroptosis pathway and predict immunotherapy response of patients with GBM. Songshan Feng, et al. Front Immunol. 2022;13:992855. PMC9554879, F5
Pathway figure: Immunogenic cell death related risk model to delineate ferroptosis pathway and predict immunotherapy response of patients with GBM
